GBP6: pathway-derived functional interactions
Reactome functional interaction network. Organism: Homo sapiens.

- GBP6 is acted on by [expression control] BATF.